Organism: Arabidopsis thaliana
Source: PlantGSEA

Genes (23):
AT5G13030 HSF4 MPK3 LCR67 AT1G80040 AT1G15670 TRX5 AT1G27350 AT3G22440 AT1G25390 AT5G42050 AT2G22690 NHL3 PR4 TSB1 PDF1.2 AUF1 ACD6 SAR1 CNX1 AT3G17710 AT3G28940 AT1G72910

Set: ZIMMERLI_SAM_HOST/UNTREATED-8HPI_UP
Upregulated genes for clones selected by SAM analysis-Host/Untreated-8 hpi (TableS3 PubmedID:15546348)
Collection: Literature
